Pathway figure: Major microbial metabolic hypothesized pathways to impact uveitis risk and severity
Paper: Gut microbiome dysregulation in noninfectious uveitis. Mingzhu Liu, et al. Front Immunol. 2025;16(NA). PMC12339559, F2

Caption: Major microbial metabolic hypothesized pathways to impact uveitis risk and severity. (A) The gut microbiome breaks down host dietary fibers and indigestible carbohydrates to produce SCFAs. SCFAs can maintain the integrity of the intestinal barrier in uveitis and regulate immune cells by binding to FFAR2 or inhibiting HDAC. In addition, propionate can inhibit the migration of Teff cells, especially Th1 cells, from the gut to extra-intestinal lymph nodes. (B) CA and CDCA are metabolized by the gut microbiome to produce DCA and LCA. These two secondary bile acids can bind to TGR5, activate the cAMP-PKA signaling pathway, and inhibit NF-κB-mediated DC activation, thereby reducing the expression of proinflammatory cytokines and costimulatory molecules. (C) The tryptophan metabolism pathway includes the indole pathway, kynurenine pathway, and serotonin pathway. The indole pathway occurs in the intestinal lumen via the gut microbiome. Kynurenine can be further metabolized into anthranilic acid, which is a precursor of the quorum-sensing signal molecule PQS. PQS is synthesized by Pseudomonas through the pqsABCDE gene cluster. Upon binding with MvfR, it regulates the quorum-sensing system of Pseudomonas, thereby influencing the expression of its virulence factors. (Created with BioRender.com) SCFAs, short-chain fatty acids (A, acetate; P, propionate; B, butyrate); Th, T helper cells; Treg, regulatory T cells; DC, Dendritic cells; FFAR2, Free Fatty Acid Receptor 2; HDAC, Histone Deacetylase; CA, cholic acid; CDCA, chenodeoxycholic acid; DCA, deoxycholic acid; LCA, lithocholic acid; TGR5, T G-protein coupled receptor 5; IDO, indoleamine 2,3-dioxygenase; TDO, tryptophan 2,3-dioxygenase; TPH, tryptophan hydroxylase; Kyn, kynurenine; PQS, Pseudomonas Quinolone Signal; MvfR, Multiple Virulence Factor Regulator
